Organism: Synechococcus sp. (strain CC9605)

Member: Anhydro-N-acetylmuramic acid kinase, gene anmK (Syncc9605_2315), UniProt Q3AH85, EC 2.7.1.170
  1,6-anhydro-N-acetyl-beta-muramate + ATP + H2O = N-acetyl-D-muramate 6-phosphate + ADP + H(+) [RHEA:24952]
  Evidence for the pathway: by sequence model

Pathway: peptidoglycan recycling (cell wall biogenesis) in Synechococcus sp. (strain CC9605).
